Pathway: L-histidine degradation into L-glutamate
Organism: Trifolium repens (Creeping white clover)

Class: Amino-acid degradation

Sub-pathway: N-formimidoyl-L-glutamate from L-histidine
Step 2 of 3: Urocanate hydratase, UniProt P53385, EC 4.2.1.49
  4-imidazolone-5-propanoate = trans-urocanate + H2O [RHEA:13101]
  Cofactors: NAD(+)
